A biochemical reaction

## Equation
Alditol + Oxygen <=> Aldose + Hydrogen peroxide

## Compounds
Oxygen (C00007, O2)
Hydrogen peroxide (C00027, H2O2)
Alditol (C00717, C2H5O2R)
Aldose (C01370, C2H3O2R)

## Substrate-product pairs
Alditol / Aldose (RC00099)

Name of this reaction: alditol:oxygen oxidoreductase
KEGG reaction R11618

## Enzymes
alditol oxidase (EC 1.1.3.41)
